Organism: Shigella flexneri serotype 5b (strain 8401)

Member: Acyl carrier protein, gene acpP (SFV_1114), UniProt Q0T5U2
  Location: Cytoplasm
  Function: Carrier of the growing fatty acid chain in fatty acid biosynthesis.
  Evidence for the pathway: by sequence model
Member: Beta-ketoacyl-[acyl-carrier-protein] synthase III, gene fabH (SFV_1111), UniProt Q0T5U5, EC 2.3.1.180
  malonyl-[ACP] + acetyl-CoA + H(+) = 3-oxobutanoyl-[ACP] + CO2 + CoA [RHEA:12080]
  Location: Cytoplasm
  Function: Catalyzes the condensation reaction of fatty acid synthesis by the addition to an acyl acceptor of two carbons from malonyl-ACP. Catalyzes the first condensation reaction which initiates fatty acid synthesis and may therefore play a role in governing the total rate of fatty acid production. Possesses both acetoacetyl-ACP synthase and acetyl transacylase activities. Its substrate specificity determines the biosynthesis of branched-chain and/or straight-chain of fatty acids.
  Evidence for the pathway: by sequence model

Pathway: fatty acid biosynthesis (lipid metabolism) in Shigella flexneri serotype 5b (strain 8401).
